# Itgam
Organism: Mus musculus
Protein name: Integrin alpha-M

Ligands in cell-cell communication lists:
- C3 (Complement C3): listed by Cain 2020, CellTalkDB, ConnectomeDB2025, LIANA mouse consensus, NicheNet v1, Skelly 2018; inferred from the human pair; predicted; PMID 9529329, 4062888
- Icam1 (Intercellular adhesion molecule 1): listed by Cain 2020, CellTalkDB, ConnectomeDB2025, Ding 2016, NicheNet v1, Skelly 2018; inferred from the human pair; predicted; PMID 17803991, 1680920, 16751412, 11073102, 9488691
- Icam4 (Intercellular adhesion molecule 4): listed by Cain 2020, CellTalkDB, ConnectomeDB2025, LIANA mouse consensus, NicheNet v1, Skelly 2018; inferred from the human pair; PMID 12694184, 10846180, 15355350
- Hp (Haptoglobin): listed by Cain 2020, CellTalkDB, ConnectomeDB2025, LIANA mouse consensus, Skelly 2018; inferred from the human pair; PMID 21507405, 8786317
- Icam2 (Intercellular adhesion molecule 2): listed by Cain 2020, CellTalkDB, ConnectomeDB2025, NicheNet v1, Skelly 2018; inferred from the human pair; PMID 7561061, 7744962, 10352278
- Plat (Tissue-type plasminogen activator): listed by Cain 2020, CellTalkDB, ConnectomeDB2025, LIANA mouse consensus, Skelly 2018; inferred from the human pair; PMID 22677557
- Ccn1 (CCN family member 1): listed by Cain 2020, CellTalkDB, ConnectomeDB2025, Skelly 2018; inferred from the human pair; PMID 27098435, 12036876, 12736251
- Ccn2 (CCN family member 2): listed by Cain 2020, CellTalkDB, ConnectomeDB2025, Skelly 2018; inferred from the human pair; PMID 27098435, 12036876, 12736251
- Cfh (Complement factor H): listed by Cain 2020, CellTalkDB, LIANA mouse consensus, NicheNet v1; predicted; PMID 25565310
- F10 (Coagulation factor X): listed by Cain 2020, ConnectomeDB2025, LIANA mouse consensus, Skelly 2018; inferred from the human pair; PMID 2835359
- Mmp9 (Matrix metalloproteinase-9): listed by Cain 2020, LIANA mouse consensus, NicheNet v1, Skelly 2018; predicted
- Plau (Urokinase-type plasminogen activator): listed by Cain 2020, ConnectomeDB2025, LIANA mouse consensus, Skelly 2018; PMID 21969013
- Spon2 (Spondin-2): listed by Cain 2020, ConnectomeDB2025, LIANA mouse consensus, Skelly 2018; PMID 16105980, 30869196
- Apob (Apolipoprotein B-100): listed by Cain 2020, LIANA mouse consensus, Skelly 2018
- Cd40lg (CD40 ligand): listed by Cain 2020, ConnectomeDB2025, Skelly 2018; PMID 17372166, 22461623, 32149455
- Fga (Fibrinogen alpha chain): listed by Cain 2020, LIANA mouse consensus, Skelly 2018
- Fgb (Fibrinogen beta chain): listed by Cain 2020, LIANA mouse consensus, Skelly 2018
- Jam3 (Junctional adhesion molecule C): listed by CellTalkDB, ConnectomeDB2025, NicheNet v1; PMID 12208882, 16093349
- Kng1 (Kininogen-1): listed by Cain 2020, ConnectomeDB2025, LIANA mouse consensus; inferred from the human pair; PMID 10845911
- Plg (Plasminogen): listed by Cain 2020, LIANA mouse consensus, Skelly 2018
- Proc (Vitamin K-dependent protein C): listed by Cain 2020, LIANA mouse consensus, Skelly 2018
- Selplg (P-selectin glycoprotein ligand 1): listed by Cain 2020, LIANA mouse consensus, Skelly 2018
- Ctgf: listed by NicheNet v1
- Cyr61: listed by NicheNet v1
- Fcer2a: listed by ConnectomeDB2025; inferred from the human pair; PMID 7621072
- Fgg (Fibrinogen gamma chain): listed by ConnectomeDB2025; inferred from the human pair; PMID 16601240
- Gp1ba (Platelet glycoprotein Ib alpha chain): listed by ConnectomeDB2025; inferred from the human pair; PMID 14530377
- Hmgb1 (High mobility group protein B1): listed by CellTalkDB; PMID 17133598
- Itgb2 (Integrin beta-2): listed by NicheNet v1; predicted
- Kng2: listed by LIANA mouse consensus
- Mmp13 (Collagenase 3): listed by NicheNet v1; predicted
- Ptn (Pleiotrophin): listed by ConnectomeDB2025; inferred from the human pair; PMID 28939773
- Siglec15: listed by ConnectomeDB2025; inferred from the human pair; PMID 37311743
- Thbs1 (Thrombospondin-1): listed by NicheNet v1; predicted
- Thy1 (Thy-1 membrane glycoprotein): listed by ConnectomeDB2025; inferred from the human pair; PMID 15004192, 15850796